ARF5: pathway-derived functional interactions
Reactome functional interaction network. Organism: Homo sapiens.

- ARF5 acts on [catalysis] HTT.
- ARF5 is acted on by [activation] CYTH3.
- ARF5 is functionally linked, without direction, to [same complex] ARFIP2.